Compound: Rifapentine
KEGG compound C08059

Properties
* Formula: C47H64N4O12
* Exact mass: 876.4521
* Mol weight: 877.03

Comment
* Same as: D00879

Cross-references
* CAS: 61379-65-5
* PubChem: 10259
* ChEBI: 45304
* PDB-CCD: RPT[PDBj]
* NIKKAJI: J18.479I
